R-R:*-X:*-*
KEGG reaction class RC02324 (atom-type changes at the reaction centre, the different atoms and the matched atoms)

## Substrate-product pairs
* RBr / Alkane
* RCl / Alkane

## Reactions
* Alkane + Hydrobromic acid + Hydrogen peroxide <=> RBr + 2 H2O (R09505)
* Hydrogen peroxide + Alkane + Hydrochloric acid <=> RCl + 2 H2O (R00052)
